3-phenylpropanoate and 3-(3-hydroxyphenyl)propanoate degradation to 2-hydroxypentadienoate

Organisms with evidence: Escherichia coli str. K-12 substr. MG1655
Source: MetaCyc

Reactions in order:
1. 3-phenylpropanoate + NADH + oxygen + H+ => 3-(5,6-dihydroxycyclohexa-1,3-dien-1-yl)propanoate + NAD+ (EC 1.14.12.19; HCAMULTI-RXN)
   enzyme: 3-phenylpropionate dioxygenase [Escherichia coli], encoded by hcaC (b2540) + hcaD (b2542) + hcaF (b2539) + hcaE (b2538)
2. 3-(5,6-dihydroxycyclohexa-1,3-dien-1-yl)propanoate + NAD+ => H+ + 3-(2,3-dihydroxyphenyl)propanoate + NADH (EC 1.3.1.87; PHENPRODIOLDEHYDROG-RXN)
   enzyme: 2,3-dihydroxy-2,3-dihydrophenylpropionate dehydrogenase [Escherichia coli], encoded by hcaB (b2541); located in cytosol
3. H+ + 3-(3-hydroxyphenyl)propanoate + NADH + oxygen => 3-(2,3-dihydroxyphenyl)propanoate + H2O + NAD+ (EC 1.14.13.127; MHPHYDROXY-RXN)
   enzyme: 3-(3-hydroxyphenyl)propanoate hydroxylase [Escherichia coli], encoded by mhpA (b0347); located in cytosol
4. 3-(2,3-dihydroxyphenyl)propanoate + oxygen => H+ + (2Z,4E)-2-hydroxy-6-oxonona-2,4-diene-1,9-dioate (EC 1.13.11.16; 1.13.11.16-RXN)
   enzyme: 2,3-dihydroxyphenylpropionate 1,2-dioxygenase [Escherichia coli], encoded by mhpB (b0348); cofactors: Fe2+; inhibited by p-hydroxymercuribenzoate, 5,5'-dithio-bis-2-nitrobenzoate
   follows step 2
5. (2Z,4E)-2-hydroxy-6-oxonona-2,4-diene-1,9-dioate + H2O => (2Z)-2-hydroxypenta-2,4-dienoate + succinate + H+ (EC 3.7.1.14; MHPCHYDROL-RXN)
   enzyme: 2-hydroxy-6-ketonona-2,4-dienedioate hydrolase [Escherichia coli], encoded by mhpC (b0349); inhibited by p-hydroxymercuribenzoate; located in cytosol

Genes (8): hcaC, hcaD, hcaF, hcaE, hcaB, mhpA, mhpB, mhpC

Identifier: HCAMHPDEG-PWY
Synonyms: 3-phenylpropanoate and 3-(3-hydroxyphenyl)propanoate degradation to 2-hydroxypentadienoate,3-phenylpropionate and 3-(3-hydroxyphenyl)propionate degradation to 2-oxopent-4-enoate
Pathway class: Phenolic Compound Degradation
Part of: 3-phenylpropanoate and 3-(3-hydroxyphenyl)propanoate degradation
Linked pathways: (2Z)-2-hydroxypenta-2,4-dienoate -> 2-hydroxypenta-2,4-dienoate degradation
Expected taxonomic range: Pseudomonadota
Key reactions: 3-phenylpropionate dioxygenase
